EC 2.7.1.74: deoxycytidine kinase (BRENDA) (part 2 of 7)

Shewach, D.S.; Reynolds, K.K.; Hertel, L. Nucleotide specificity of human deoxycytidine kinase (1992), Mol. Pharmacol., 42, 518-524.
Organisms: Homo sapiens
Substrates and products: NTP + 2',2'-difluoro-2'-deoxycytidine -> NDP + 2',2'-difluoro-2'-deoxycytidine 5'-phosphate (best acceptor substrate, best phosphate donors: UTP or NTP-mixture, better than ATP); NTP + 9-beta-D-arabinofuranosyl-2-fluoroadenine -> NDP + 9-beta-D-arabinofuranosyl-2-fluoroadenine 5'-phosphate; NTP + cytosine arabinoside -> NDP + cytosine arabinoside 5'-monophosphate (D-isomer); NTP + cytosine arabinoside -> NDP + cytosine arabinoside 5'-monophosphate (best phosphate donors: UTP or NTP-mixture, even better than ATP); NTP + deoxycytidine -> NDP + dCMP (enzyme shows little specificity towards phosphate donor); UTP + 2'-deoxycytidine -> UDP + 2'-deoxy-CMP (as good as CTP, GTP or dATP)
Inhibitors (-): dCTP (no inhibition at physiological concentrations)
Source tissue: leukemia cell (leukemic T-lymphoblasts); leukemia cell (cell line MOLT-4); MOLT-4 cell

Habteyesus, A.; Nordenskjoeld, A.; Bohman, C.; Eriksson, S. Deoxynucleoside phosphorylating enzymes in monkey and human tissues show great similarities, while mouse deoxycytidine kinase has a different substrate specificity (1991), Biochem. Pharmacol., 42, 1829-1836.
Organisms: Aotus trivirgatus, Homo sapiens, Mus musculus
Natural substrates and products: ATP + deoxycytidine -> ADP + ? (key enzyme in anabolic phosphorylation of deoxyribonucleosides and their analogues) [Mus musculus, Homo sapiens, Aotus trivirgatus]
Substrates and products: NTP + 2',3'-dideoxycytidine -> NDP + 2',3'-dideoxycytidine 5'-phosphate (poor) [Mus musculus]; NTP + deoxyadenosine -> NDP + dAMP [Homo sapiens, Aotus trivirgatus]; NTP + deoxyadenosine -> NDP + dAMP (poor) [Mus musculus]; NTP + deoxycytidine -> NDP + dCMP [Mus musculus, Homo sapiens, Aotus trivirgatus]
Localisation: cytosol [Mus musculus, Homo sapiens, Aotus trivirgatus]
Source tissue: liver [Mus musculus, Homo sapiens, Aotus trivirgatus]; spleen [Mus musculus, Homo sapiens, Aotus trivirgatus]
Subunits: dimer [Homo sapiens]; dimer (2 * 30000, SDS-PAGE) [Mus musculus]
Molecular weight: 30000 Da (2 * 30000, SDS-PAGE) [Mus musculus]
Purification: spleen [Mus musculus]

Coleman, C.N.; Stoller, R.G.; Drake, J.C.; Chabner, B.A. Deoxycytidine kinase: properties of the enzyme from human leukemic granulocytes (1975), Blood, 46, 791-803.
Organisms: Homo sapiens
Substrates and products: ATP + 2'-deoxycytidine -> ADP + 5'-dCMP; GTP + 2'-deoxycytidine -> GDP + 2'-deoxy-CMP; NTP + cytosine arabinoside -> NDP + cytosine arabinoside 5'-monophosphate; NTP + deoxycytidine -> NDP + dCMP
Inhibitors (-): Cytosine arabinoside triphosphate (weak); dCTP (cytosine arabinoside as substrate); deoxycytidine (cytosine arabinoside as substrate)
KM: 0.0033-0.0093 mM for deoxycytidine; 0.02-0.04 mM for cytosine arabinoside (D-isomer)
Source tissue: leukemia cell (from acute myeloid leukemia (AML) patients)
Molecular weight: 68000 Da
Purification: partial

Leung, W.C.; Dubbs, D.R.; Trkula, D.; Kit, S. Mitochondrial and herpesvirus-specific deoxypyrimidine kinases (1975), J. Virol., 16, 486-497.
Organisms: Aotus trivirgatus, Gallus gallus, Mus musculus
Protein: owl monkey [Aotus trivirgatus]
Substrates and products: NTP + deoxycytidine -> NDP + dCMP [Gallus gallus, Mus musculus, Aotus trivirgatus]
Localisation: cytosol [Gallus gallus, Mus musculus, Aotus trivirgatus]; mitochondrion [Gallus gallus, Mus musculus, Aotus trivirgatus]; subcellular distribution [Gallus gallus, Mus musculus, Aotus trivirgatus]
Source tissue: kidney [Gallus gallus, Mus musculus, Aotus trivirgatus]

Deibler, R.D.; Reznik, R.B.; Ives, D.H. Deoxynucleoside kinases from Lactobacilli. Separate interacting sites for deoxycytidine and deoxyadenosine (1977), J. Biol. Chem., 252, 8240-8244.
Organisms: Lactobacillus acidophilus
Reaction and mechanism: NTP + deoxycytidine = NDP + dCMP (mechanism)
Substrates and products: ATP + 2'-deoxycytidine -> ADP + 5'-dCMP; dCTP + 2'-deoxycytidine -> dCDP + 2'-deoxy-CMP (only in the absence of ATP); enzyme has two separate active sites for deoxycytidine and deoxyadenosine activity; NTP + deoxyadenosine -> NDP + dAMP; NTP + deoxycytidine -> NDP + dCMP
Metals and ions: Mg2+
Inhibitors (-): 5-Fluoro-2'-deoxycytidine; cytidine; dATP (not); dCTP (ATP as substrate; moderate phosphate donor in the absence of ATP); deoxyadenosine (cytosolic isozyme I, weak; deoxycytidine; kinetics); deoxyguanosine; dGTP (ATP as substrate); dTTP (ATP as substrate; weak); Trypsin (substrates or dNTP protect corresponding active site)
KM: kinetic study

Johansson, M.; Karlsson, A. Differences in kinetic properties of pure recombinant human and mouse deoxycytidine kinase (1995), Biochem. Pharmacol., 50, 163-168.
Organisms: Homo sapiens, Mus musculus
Substrates and products: 2-chloro-2'-deoxyadenosine + NTP -> NDP + 2-chloro-2'-deoxy-AMP [Mus musculus, Homo sapiens]; 9-beta-D-arabinofuranosylguanine + NTP -> NDP + 9-beta-D-arabinofuranosylguanine 5'-phosphate [Mus musculus, Homo sapiens]; NTP + 2',3'-dideoxycytidine -> NDP + 2',3'-dideoxycytidine 5'-phosphate [Mus musculus, Homo sapiens]; NTP + deoxyadenosine -> NDP + dAMP [Mus musculus, Homo sapiens]; NTP + deoxycytidine -> NDP + dCMP [Mus musculus, Homo sapiens]
Inhibitors (-): dCTP (at 0.013 mM, substrates ATP, deoxycytosine, 30% inhibition) [Homo sapiens]; dCTP (at 0.013 mM, substrates ATP, deoxycytosine, 50% inhibition) [Mus musculus]
KM: 0.00005 mM for 2'-deoxycytidine (cosubstrate UTP, 37°C, pH 7.6) [Homo sapiens]; 0.0001 mM for 2'-deoxycytidine (cosubstrate UTP, 37°C, pH 7.6) [Mus musculus]; 0.00016 mM for 2'-deoxycytidine (cosubstrate ATP, 37°C, pH 7.6) [Homo sapiens]; 0.00018 mM for 2'-deoxycytidine (cosubstrate ATP, 37°C, pH 7.6) [Mus musculus]; 0.00099 mM for 2-chloro-2'-deoxyadenosine (cosubstrate UTP, 37°C, pH 7.6) [Homo sapiens]; 0.0063 mM for 2-chloro-2'-deoxyadenosine (cosubstrate UTP, 37°C, pH 7.6) [Mus musculus]; 0.017 mM for 2-chloro-2'-deoxyadenosine (cosubstrate ATP, 37°C, pH 7.6) [Mus musculus]; 0.019 mM for 2'-deoxyadenosine (cosubstrate UTP, 37°C, pH 7.6) [Homo sapiens]; 0.024 mM for 2-chloro-2'-deoxyadenosine (cosubstrate ATP, 37°C, pH 7.6) [Homo sapiens]; 0.15 mM for 2'-deoxyadenosine (cosubstrate UTP, 37°C, pH 7.6) [Mus musculus]; 0.15 mM for 2',3'-dideoxycytidine (cosubstrate UTP, 37°C, pH 7.6) [Homo sapiens]; 0.23 mM for 2',3'-dideoxycytidine (cosubstrate ATP, 37°C, pH 7.6) [Homo sapiens]; 0.48 mM for 2',3'-dideoxycytidine (cosubstrate UTP, 37°C, pH 7.6) [Mus musculus]; 0.48 mM for 2'-deoxyadenosine (cosubstrate ATP, 37°C, pH 7.6) [Homo sapiens]; 0.55 mM for 2'-deoxyadenosine (cosubstrate ATP, 37°C, pH 7.6) [Mus musculus]; 0.67 mM for 2',3'-dideoxycytidine (cosubstrate ATP, 37°C, pH 7.6) [Mus musculus]; 2 mM for 9-beta-D-arabinofuranosylguanine (cosubstrate UTP, 37°C, pH 7.6) [Homo sapiens]; 3 mM for 9-beta-D-arabinofuranosylguanine (cosubstrate UTP, 37°C, pH 7.6) [Mus musculus]; 3 mM for 9-beta-D-arabinofuranosylguanine (cosubstrate ATP, 37°C, pH 7.6) [Homo sapiens]; 5 mM for 9-beta-D-arabinofuranosylguanine (cosubstrate ATP, 37°C, pH 7.6) [Mus musculus]

Csapo, Z.; Sasvari-Szekely, M.; Spasokoukotskaja, T.; Talianidis, I.; Eriksson, S.; Staub, M. Activation of deoxycytidine kinase by inhibition of DNA synthesis in human lymphocytes (2001), Biochem. Pharmacol., 61, 191-197.
Organisms: Homo sapiens
Activators (+): aphidicolin (at 0.006-0.012 mM, 2-3fold activation)
Source tissue: lymphocyte (normal, acute myeloid leukemic and HL60 promyelocytic cells)
Post-translational modification: phosphoprotein (inactivation of purified enzyme by protein phosphatases)
Application: medicine (direct inhibition of DNA polymerases by aphidicolin stimulated enzyme in normal, acute myeloid leukaemic and HL60 promyelocytic cells)

Beausejour, C.M.; Gagnon, J.; Primeau, M.; Momparler, R.L. Cytotoxic activity of 2',2'-difluorodeoxycytidine, 5-aza-2'-deoxycytidine and cytosine arabinoside in cells transduced with deoxycytidine kinase gene (2002), Biochem. Biophys. Res. Commun., 293, 1478-1484.
Organisms: Mus musculus
Application: medicine (recombinant enzyme in human A-549 lung carcinoma cells or murine NIH3T3 fibroblast cells, increase in cytotoxicity of cytosine arabinoside, 5'-aza-2'-deoxycytidine, decrease in toxicity of 2',2'-difluorodeoxycytidine)

Spasokoukotskaja, T.; Sasvari-Szekely, M.; Keszler, G.; Albertioni, F.; Eriksson, S.; Staub, M. Treatment of normal and malignant cells with nucleoside analogues and etoposide enhances deoxycytidine kinase activity (1999), Eur. J. Cancer, 35, 1862-1867.
Organisms: Homo sapiens
Activators (+): 1-beta-D-arabinosylcytosine (i.e. cytarabine, 0.001 mM, stimulation); 2-chloro-2'-arabino-fluoro-2'-deoxyadenosine (0.001 mM, stimulation); 2-chloro-2'-deoxyadenosine (i.e. cladribine, 0.001 mM, stimulation); 2-fluoro-1-beta-D-arabinosyladenine (i.e. fludarabine, 0.001 mM, stimulation); etoposide (0.001 mM, stimulation); not activating: 2-chloro-riboadenosine
Source tissue: lymphocyte (tonsillar lymphocyte)

Csapo, Z.; Keszler, G.; Safrany, G.; Spasokoukotskaja, T.; Talianidis, I.; Staub, M.; Sasvari-Szekely, M. Activation of deoxycytidine kinase by gamma-irradiation and inactivation by hyperosmotic shock in human lymphocytes (2003), Biochem. Pharmacol., 65, 2031-2039.
Organisms: Homo sapiens
Activators (+): calyculin A (inhibitor of protein phosphatases, activation); gamma-radiation (0.5-2 GY dosage, activation)
Inhibitors (-): activity of enzyme is reduced by hyperosmotic treatment of cells
Source tissue: lymphocyte
Post-translational modification: phosphoprotein (activation of enzyme is mediated by phosphorylation)

Hughes, T.L.; Hahn, T.M.; Reynolds, K.K.; Shewach, D.S. Kinetic analysis of human deoxycytidine kinase with the true phosphate donor uridine triphosphate (1997), Biochemistry, 36, 7540-7547.
Organisms: Homo sapiens
Reaction and mechanism: NTP + deoxycytidine = NDP + dCMP (mechanism); NTP + deoxycytidine = NDP + dCMP (ordered A-B random B-Q reaction sequence)
Substrates and products: CTP + 2'-deoxycytidine -> CDP + 2'-deoxy-CMP; dTTP + 2'-deoxycytidine -> dTDP + 2'-deoxy-CMP; GTP + 2'-deoxycytidine -> GDP + 2'-deoxy-CMP
Activators (+): ATP (substrate activation, at high concentrations of deoxycytidine)
Inhibitors (-): dCMP; dCTP; deoxycytidine (at concentrations greater than 0.003 mM, UTP as substrate, noncompetitive); UDP
Ki: 0.0004 mM for UDP (cosubstrate UTP, 37°C, pH 7.4); 0.0015 mM for dCMP (cosubstrate UTP, 37°C, pH 7.4); 0.0069 mM for UDP (cosubstrate deoxycytidine, 37°C, pH 7.4); 0.022 mM for dCMP (cosubstrate deoxycytidine, 37°C, pH 7.4)
KM: 0.0005 mM for UTP (cosubstrate 2'-deoxycytidine, 37°C, pH 7.4); 0.0009 mM for GTP (cosubstrate 2'-deoxycytidine, 37°C, pH 7.4); 0.001 mM for ATP (cosubstrate 2'-deoxycytidine, 37°C, pH 7.4); 0.001 mM for dTTP (cosubstrate 2'-deoxycytidine, 37°C, pH 7.4); 0.0013 mM for CTP (cosubstrate 2'-deoxycytidine, 37°C, pH 7.4)

Wang, J.; Choudhury, D.; Chattopadhyaya, J.; Eriksson, S. Stereoisomeric selectivity of human deoxyribonucleoside kinases (1999), Biochemistry, 38, 16993-16999.
Organisms: Homo sapiens
Substrates and products: reacts with both enantiomers of beta-deoxycytidine, beta-deoxyguanidine, beta-deoxyadenosine, and alpha-D-deoxycytidine is also substrate

Hatzis, P.; Al-Madhoon, A.S.; Jullig, M.; Petrakis, T.G.; Eriksson, S.; Talianidis, I. The intracellular localization of deoxycytidine kinase (1998), J. Biol. Chem., 273, 30239-30243.
Organisms: Homo sapiens
Localisation: cytosol (native enzyme, perinuclear and cellular membrane area); nucleus (only when overexpressed)

Usova, E.V.; Eriksson, S. The effects of high salt concentrations on the regulation of the substrate specificity of human recombinant deoxycytidine kinase (1997), Eur. J. Biochem., 248, 762-766.
Organisms: Homo sapiens
Activators (+): NaCl (at 0.2-0.4 M, stimulation of 2-deoxycytidine and 2-chlorodeoxyadenosine phosphorylation, but inhibition of 2-deoxyguanosine phosphorylation)
Inhibitors (-): NaCl (at 0.2-0.4 M, stimulation of 2-deoxycytidine and 2-chlorodeoxyadenosine phosphorylation, but inhibition of 2-deoxyguanosine phosphorylation)
Subunits: dimer (2 * 30000, SDS-PAGE)
Molecular weight: 30000 Da (2 * 30000, SDS-PAGE); 60000 Da (gel filtration)

Eriksson, S.; Wang, L. Substrate specificities, expression and primary sequences of deoxynucleoside kinases; implications for chemotherapy (1997), Nucleosides Nucleotides, 16, 653-659.
Organisms: Homo sapiens
Substrates and products: ATP + 5-(3-pyridyl)-2'-deoxycytidine -> ADP + 5-(3-pyridyl)-2'-deoxycytidine 5'-phosphate (cytosolic enzyme, poor substrate); ATP + 5-(4-pyridyl)-2'-deoxycytidine -> ADP + 5-(4-pyridyl)-2'-deoxycytidine 5'-phosphate (cytosolic enzyme, poor substrate); ATP + thymidine -> ADP + TMP (cytosolic enzyme, poor substrate); NTP + deoxycytidine -> NDP + dCMP; NTP + deoxyuridine -> NDP + dUMP (cytosolic enzyme, poor substrate)
Localisation: cytosol
Source tissue: leukemia cell (from spleen)

Shafiee, M.; Boudoua, V.; Griffon, J.F.; Pompon, A.; Gosselin, G.; Eriksson, S.; Imbach, J.L.; Maury, G. Study of the enantioselectivity of enzymes involved in nucleoside analog metabolism: deoxycytidine kinase (1997), Nucleosides Nucleotides, 16, 1767-1770.
Organisms: Homo sapiens
Substrates and products: remarkably relaxed enantioselectivity with respect to cytidine derivatives in beta configuration
KM: Km-values of D-and L-cytidine analogues

Kierdaszuk, B.; Krawiec, K.; Kazimierczuk, Z.; Jacobsson, U.; Johansson, N.G.; Munch-Petersen, B.; Eriksson, S.; Shugar, D. Substrate/inhibitor properties of human deoxycytidine kinase (dCK) and thymidine kinases (TK1 and TK2) towards the sugar moiety of nucleosides, including O'-alkyl analogues (1999), Nucleosides Nucleotides, 18, 1883-1903.
Organisms: Homo sapiens
Substrates and products: 2',2'-difluoro-2'-deoxyguanosine + ATP -> ADP + 2',2'-difluoro-2'-deoxyguanosine 5'-phosphate; 2'-fluoro-2'-deoxyarabinosylcytidine + ATP -> ADP + 2'-fluoro-2'-deoxyarabinosylcytidine 5'-phosphate; 2'-fluoro-2'-deoxycytidine + ATP -> ADP + 2'-fluoro-2'-deoxycytidine 5'-phosphate; 2'-O-methyl-cytidine + ATP -> ADP + 2'-O-methyl-cytidine 5'-phosphate; 2-chloro-2'-deoxyadenosine + NTP -> NDP + 2-chloro-2'-deoxy-AMP; 3'-O-methyl-2'-deoxycytidine + ATP -> ADP + 3'-O-methyl-2'-deoxycytidine 5'-phosphate; 9-(beta-D-arabinofuranosyl)-adenine + ATP -> 9-(beta-D-arabinofuranosyl)-adenine 5'-phosphate + ADP; beta-D-3'-hydroxymethyl-2',3'dideoxycytidine + ATP -> ADP + beta-D-3'-hydroxymethyl-2',3'dideoxycytidine 5'-phosphate; NTP + cytosine arabinoside -> NDP + cytosine arabinoside 5'-monophosphate; NTP + deoxyadenosine -> NDP + dAMP; NTP + deoxycytidine -> NDP + dCMP; NTP + deoxyguanosine -> NDP + dGMP
Inhibitors (-): 2'-O-methylcytidine; 3'-O-methyl-2'deoxycytidine; 5'-O-ethyl-2'-deoxycytidine; 5'-O-methyl-2'-deoxycytidine
Ki: 0.02 mM for 3'-O-methyl-2'deoxycytidine (37°C, pH 7.6); 0.032 mM for 5'-O-ethyl-2'-deoxycytidine (37°C, pH 7.6); 0.23 mM for 5'-O-methyl-2'-deoxycytidine (37°C, pH 7.6); 0.3 mM for 2'-O-methylcytidine (37°C, pH 7.6)
Source tissue: leukemia cell (from spleen)

Mani, R.S.; Usova, E.V.; Eriksson, S.; Cass, C.E. Hydrodynamic and spectroscopic studies of substrate binding to human recombinant deoxycytidine kinase (2003), Nucleosides, Nucleotides Nucleic Acids, 22, 175-192.
Organisms: Homo sapiens
Reaction and mechanism: NTP + deoxycytidine = NDP + dCMP (random bi-bi mechanism)
Source tissue: leukemia cell (various spontaneous leukemic cells)
Subunits: dimer (2 * 30000, SDS-PAGE)
Molecular weight: 30000 Da (2 * 30000, SDS-PAGE); 60000 Da (sedimentation equilibrium)

Kim, M.Y. Purification of deoxycytidine kinase from various human leukemic cells by endo-product analog affinity chromatography (1995), J. Biochem. Mol. Biol., 28, 281-289.
Organisms: Homo sapiens
Substrates and products: NTP + deoxyadenosine -> NDP + dAMP; NTP + deoxycytidine -> NDP + dCMP; NTP + deoxyguanosine -> NDP + dGMP
Source tissue: leukemia cell (cell line MOLT-4); MOLT-4 cell
Subunits: x * 52000, SDS-PAGE, T-ALL, B-CLL, AML, CML cells, x * 30000, SDS-PAGE, AML, CML, B-ALL, MOLT-4 cells
Molecular weight: 30000 Da (x * 52000, SDS-PAGE, T-ALL, B-CLL, AML, CML cells, x * 30000, SDS-PAGE, AML, CML, B-ALL, MOLT-4 cells); 52000 Da (x * 52000, SDS-PAGE, T-ALL, B-CLL, AML, CML cells, x * 30000, SDS-PAGE, AML, CML, B-ALL, MOLT-4 cells)

Spasokoukotskaja, T.; Sasvari-Szekely, M.; Hullan, L.; Albertioni, F.; Eriksson, S.; Staub, M. Activation of deoxycytidine kinase by various nucleoside analogues (1998), Adv. Exp. Med. Biol., 431, 641-645.
Organisms: Homo sapiens
Activators (+): 2-chloro-2'-deoxy-2'-fluoro-arabinosyladenine (stimulation); 2-chloro-2'-deoxyadenosine (up to 0.01 mM, up to 4fold increase in activity); 2-fluoro-1-beta-D-arabinosyladenine (i.e. fludarabine, 0.001 mM, stimulation); arabinosylcytidine (stimulation)
Source tissue: lymphocyte (normal cells and various leukemic cell lines)

Spasokoukotskaja, T.; Csapo, Z.; Sasvari-Szekely, M.; Virga, S.; Talianidis, I.; Eriksson, S.; Staub, M. Effect of phosphorylation on deoxycytidine kinase activity (2000), Adv. Exp. Med. Biol., 486, 281-285.
Organisms: Homo sapiens
Source tissue: lymphocyte
Post-translational modification: phosphoprotein (no changes in kinetic parameters of recombinant enzyme after treatment with protein kinases A or C)

Someya, H.; Shaddix, S.C.; Tiwari, K.N.; Secrist, J.A., 3rd; Parker, W.B. Phosphorylation of 4'-thio-beta-D-arabinofuranosylcytosine and its analogs by human deoxycytidine kinase (2003), J. Pharmacol. Exp. Ther., 304, 1314-1322.
Organisms: Homo sapiens
Natural substrates and products: UTP + deoxycytidine -> UDP + dCMP (UTP is physiological phosphate donor)
Substrates and products: 4'-thio-2'-deoxycytidine + UTP -> UDP + 4'-thio-2'-deoxycytidine 5'-phosphate; 4'-thio-beta-D-arabinofuranosylcytosine + UTP -> UDP + 4'-thio-beta-D-arabinofuranosylcytosine 5'-phosphate; NTP + cytosine arabinoside -> NDP + cytosine arabinoside 5'-monophosphate; NTP + deoxycytidine -> NDP + dCMP
Inhibitors (-): 4'-thio-beta-D-arabinofuranosylcytosine (IC50 0.000024 mM); 5-chloro-4'-thio-beta-D-arabinofuranosylcytosine (IC50 0.051 mM); 5-fluoro-4'-thio-beta-D-arabinofuranosylcytosine (IC50 0.0000020 mM); cytosine arabinoside (IC50 0.0000055 mM)
IC50: 0.000002 mM for 5-fluoro-4'-thio-beta-D-arabinofuranosylcytosine (IC50 0.0000020 mM); 0.0000055 mM for cytosine arabinoside (IC50 0.0000055 mM); 0.000024 mM for 4'-thio-beta-D-arabinofuranosylcytosine (IC50 0.000024 mM); 0.051 mM for 5-chloro-4'-thio-beta-D-arabinofuranosylcytosine (IC50 0.051 mM)
KM: 0.00013 mM for deoxycytidine (cosubstrate UTP 37°C, pH 8.0); 0.00032 mM for 4'-thio-2'-deoxycytidine (cosubstrate ATP 37°C, pH 8.0); 0.00041 mM for beta-D-arabinofuranosylcytosine (cosubstrate UTP 37°C, pH 8.0); 0.00057 mM for deoxycytidine (cosubstrate ATP 37°C, pH 8.0); 0.015 mM for beta-D-arabinofuranosylcytosine (cosubstrate ATP 37°C, pH 8.0); 0.02 mM for 4'-thio-beta-D-arabinofuranosylcytosine (cosubstrate UTP 37°C, pH 8.0); 0.088 mM for 4'-thio-beta-D-arabinofuranosylcytosine (cosubstrate ATP 37°C, pH 8.0)

Shafiee, M.; Gosselin, G.; Imbach, J.L.; Divita, G.; Eriksson, S.; Maury, G. Study of human deoxycytidine kinase binding properties using intrinsic fluorescence or new fluorescent ligands (1999), Eur. J. Med. Chem., 34, 423-431.
Organisms: Homo sapiens
Reaction and mechanism: NTP + deoxycytidine = NDP + dCMP mechanism
Substrates and products: lack of enantioselectivity for D- and L-analogues of cytidine and adenosine; products: (not stated)
Activators (+): NaF 15 mM, 1 h, activity about twice as high as initial level
Source tissue: lymphocyte tonsillar lymphocyte
Renaturation: after elution from Sephadex column, reactivation by incubation with 50 mM dithiothreitol and 1 mg/ml bovine serum albumin
KM (mM): Km-values of D-and L-analogues of cytidine and adenosine

Csapo, Z.; Sasvari-Szekely, M.; Spasokoukotskaja, T.; Staub, M. Modulation of human deoxycytidine kinase activity as a response to cellular stress induced by NaF (2001), Acta Biochim. Pol., 48, 251-256.
Organisms: Homo sapiens

Keszler, G.; Szikla, K.; Kazimierczuk, Z.; Spasokoukotskaja, T.; Sasvari-Szekely, M.; Staub, M. Selective activation of deoxycytidine kinase by thymidine-5'-thiosulphate and release by deoxycytidine in human lymphocytes (2003), Biochem. Pharmacol., 65, 563-571.
Organisms: Homo sapiens
Activators (+): 2'-deoxythymidine-5'-thiosulphate (in intact cells, activation, reversed by 2-deoxycytidine)
Source tissue: lymphocyte

Keszler, G.; Virga, S.; Spasokoukotskaja, T.; Bauer, P.I.; Sasvari-Szekely, M.; Staub, M. Activation of deoxycytidine kinase by deoxyadenosine: implications in deoxyadenosine-mediated cytotoxicity (2005), Arch. Biochem. Biophys., 436, 69-77.
Organisms: Homo sapiens
Natural substrates and products: ATP + 2'-deoxycytidine -> ADP + 2'-deoxycytidine 5'-phosphate; the activation of the enzyme is a first step in 2-chloro-2'-deoxyadenosine-induced cytotoxicity
Substrates and products: ATP + 2-chloro-2'-deoxyadenosine -> ADP + 2-chloro-2'-deoxyadenosine 5'-phosphate (i.e. cladribine); the enzyme shows broad substrate specificity
Cofactors: ATP
Metals and ions: Mg2+
Activators (+): 2'-deoxyadenosine/deoxycoformycin (no stimulation of enzyme activity by either compound if applied alone, with both compound at 0.01 mM 2.4fold activation occurs); 2-chloro-2'-deoxyadenosine (2.4fold activation at 0.003 mM, activation is slightly inhibited by 3-aminobenzamide, the activation of the enzyme is a first step in 2-chloro-2'-deoxyadenosine-induced cytotoxicity); aphidicolin; etoposide; enzyme is activated by inhibitors of signal transduction enzymes, overview, deoxycytidine prevents activation of the enzyme, no activation by PD 98059 and SB 203580 in presence of deoxycytidine; PD 153035 (i.e. 4-(3-bromoanilino)-6,7-dimethoxy-quinazinoline); PD 98059 (i.e. 2'-amino-3'-methoxyflavone, in absence of deoxycytidine); SB 203580 (in absence of deoxycytidine); tyrphostin A47
Inhibitors (-): sorbitol
Source tissue: lymphocyte (tonsillar); tonsil (lymphocyte)
pH optimum: 7.6 (assay at)
Names used: dCK

Feng, J.Y.; Parker, W.B.; Krajewski, M.L.; Deville-Bonne, D.; Veron, M.; Krishnan, P.; Cheng, Y.C.; Borroto-Esoda, K. Anabolism of amdoxovir: phosphorylation of dioxolane guanosine and its 5'-phosphates by mammalian phosphotransferases (2004), Biochem. Pharmacol., 68, 1879-1888.
Organisms: Homo sapiens
Natural substrates and products: ATP + 2'-deoxycytidine -> ADP + 2'-deoxycytidine 5'-phosphate
Substrates and products: dioxolane guanosine is no substrate
Cofactors: ATP
Metals and ions: Mg2+
Names used: dCK

Rylova, S.N.; Albertioni, F.; Flygh, G.; Eriksson, S. Activity profiles of deoxynucleoside kinases and 5'-nucleotidases in cultured adipocytes and myoblastic cells: insights into mitochondrial toxicity of nucleoside analogs (2005), Biochem. Pharmacol., 69, 951-960.
Organisms: Homo sapiens
Substrates and products: ATP + 2'-deoxycytidine -> ADP + 2'-deoxycytidine 5'-phosphate
Cofactors: ATP
Metals and ions: Mg2+
Specific activity: 0.0000057 µmol/min/mg (differentiated adipocytes); 0.0000521 µmol/min/mg (CEM lymphocytes)
Localisation: cytosol
Source tissue: adipocyte; CEM cell (proliferating lymphocyte); lymphocyte
pH optimum: 7.6 (assay at)
Cloning: quantitative real-time-PCR
Names used: dCK

Johnsamuel, J.; Eriksson, S.; Oliveira, M.; Tjarks, W. Docking simulation with a purine nucleoside specific homology model of deoxycytidine kinase, a target enzyme for anticancer and antiviral therapy (2005), Bioorg. Med. Chem., 13, 4160-4167.
Organisms: Homo sapiens
Reaction and mechanism: NTP + deoxycytidine = NDP + dCMP (active site structure, substrate binding structure simulation and analysis)
Natural substrates and products: ATP + 2'-deoxycytidine -> ADP + 2'-deoxycytidine 5'-phosphate; 5'-phosphorylation of is a crucial step in metabolic activation of anticancer and antiviral nucleoside antimetabolites, such as cladribine, gemcitabine, cytarabine, and lamivudine
Substrates and products: ATP + 2',2'-difluorodeoxycytidine -> ADP + 2',2'-difluorodeoxycytidine 5'-phosphate (i.e. gemcitabine); ATP + 2-chloro-2'-deoxyadenosine -> ADP + 2-chloro-2'-deoxyadenosine 5'-phosphate (i.e. cladribine); ATP + cytarabine -> ADP + cytarabine 5'-phosphate; ATP + lamivudine -> ADP + lamivudine 5'-phosphate
Cofactors: ATP
Metals and ions: Mg2+
Crystal structure: crystal structure model construction, using the crystal structure of deoxyguanosine kinase, EC 2.7.1.113, as a template, for docking simulations of enzyme with purine nucleosides and analogues, overview
Names used: dCK

Eriksson, S.; Munch-Petersen, B.; Johansson, K.; Eklund, H. Structure and function of cellular deoxyribonucleoside kinases (2002), Cell. Mol. Life Sci., 59, 1327-1346.
Organisms: Homo sapiens
Protein: DCK (P27707)
Reaction and mechanism: NTP + deoxycytidine = NDP + dCMP (substrate-enzyme interactions, bi bi random reaction mechanism with ATP, but ordered with UTP binding before the acceptor substrate, substrate binding site structures)
Natural substrates and products: ATP + 2'-deoxycytidine -> ADP + 2'-deoxycytidine 5'-phosphate; UTP + 2'-deoxycytidine -> UDP + 2'-deoxycytidine 5'-phosphate
Substrates and products: ATP + 2',3'-dideoxycytidine -> ADP + 2',3'-dideoxycytidine 5'-phosphate (i.e. zalcitabine); ATP + 2'-deoxyadenosine -> ADP + 2'-deoxyadenosine 5'-phosphate; ATP + 2'-deoxyguanosine -> ADP + 2'-deoxyguanosine 5'-phosphate; ATP + 2-chloro-2'-deoxyadenosine -> ADP + 2-chloro-2'-deoxyadenosine 5'-phosphate (i.e. cladribine); ATP + arabinosyl adenine -> ADP + arabinosyl adenine 5'-phosphate; ATP + arabinosyl cytosine -> ADP + arabinosyl cytosine 5'-phosphate (i.e. cytosar); ATP + beta-L-2',3'-dideoxy-3'-thiacytidine -> ADP + beta-L-2',3'-dideoxy-3'-thiacytidine 5'-phosphate; ATP + difluoro-arabinofuranosyl adenine -> ADP + difluoro-arabinofuranosyl adenine 5'-phosphate (i.e. fludarabine); ATP + difluorodeoxycytidine -> ADP + difluorodeoxycytidine 5'-phosphate (i.e. gemcitabine); substrate-enzyme interactions, overview, enzyme prefers nucleosides with sugars in the S-conformation, i.e C2'-endo-C3'-exo, binding of substrate induces conformational changes, the phosphate donor influences the acceptor substrate specificity, mechanism, overview; UTP + 2',3'-dideoxycytidine -> UDP + 2',3'-dideoxycytidine 5'-phosphate (i.e. zalcitabine); UTP + 2'-deoxyadenosine -> UDP + 2'-deoxyadenosine 5'-phosphate; UTP + 2'-deoxyguanosine -> UDP + 2'-deoxyguanosine 5'-phosphate; UTP + 2-chloro-2'-deoxyadenosine -> UDP + 2-chloro-2'-deoxyadenosine 5'-phosphate (i.e. cladribine); UTP + arabinosyl adenine -> UDP + arabinosyl adenine 5'-phosphate; UTP + arabinosyl cytosine -> UDP + arabinosyl cytosine 5'-phosphate (i.e. cytosar); UTP + beta-L-2',3'-dideoxy-3'-thiacytidine -> UDP + beta-L-2',3'-dideoxy-3'-thiacytidine 5'-phosphate; UTP + beta-L-dioxolane-cytidine -> UDP + beta-L-dioxolane-cytidine 5'-phosphate (antitumor drug); UTP + difluoro-arabinofuranosyl adenine -> UDP + difluoro-arabinofuranosyl adenine 5'-phosphate (i.e. fludarabine); UTP + difluorodeoxycytidine -> UDP + difluorodeoxycytidine 5'-phosphate (i.e. gemcitabine)
Cofactors: ATP; enzyme lalso utilizes other nucleoside triphosphates as phosphate donors; UTP
Metals and ions: Mg2+
Inhibitors (-): dCTP (feedback inhibition, competitive versus phosphate donors)
KM: no Michaelis-Menten kinetics, but negative cooperativity
Specific activity: substrate specificity
Localisation: cytoplasm; nucleus (enzyme possesses a nuclear localization signal at the N-terminus)
Source tissue: colonic mucosa; kidney (very low enzyme expression); liver (very low enzyme expression); lymphoid tissue (high enzyme expression); tissue specific enzyme expression; muscle (very low enzyme expression); pancreas (very low enzyme expression)
Post-translational modification: posttranscriptional regulation of the enzyme
Subunits: 3D-structure analysis, dCK structure model, overview
Cloning: the single copy gene is located on chromosome 4q13.3-q21.1
Names used: dCK; NTP:deoxycytidine 5'-phosphotransferase

Piskur, J.; Sandrini, M.P.B.; Knecht, W.; Munch-Petersen, B. Animal deoxyribonucleoside kinases: 'forward' and 'retrograde' evolution of their substrate specificity (2004), FEBS Lett., 560, 3-6.
Organisms: Homo sapiens, Mus musculus
Protein: DCK (P27707) [Homo sapiens]; Dck (P43346) [Mus musculus]
Natural substrates and products: ATP + 2'-deoxyadenosine -> ADP + 2'-deoxyadenosine 5'-phosphate [Homo sapiens, Mus musculus]; ATP + 2'-deoxycytidine -> ADP + 2'-deoxycytidine 5'-phosphate [Homo sapiens, Mus musculus]; ATP + 2'-deoxyguanosine -> ADP + 2'-deoxyguanosine 5'-phosphate [Homo sapiens, Mus musculus]; the earliest nucleotide kinase in evolution, probably encoded by the so-called dCK/dGK/TK2-like gene, is the progenitor gene, several duplications of it are the reason for evolutionary occurrence of nucleoside kinases with strict substrate specificities in other organism, phylogenetic tree, overview [Homo sapiens, Mus musculus]
Cofactors: ATP [Homo sapiens, Mus musculus]
Metals and ions: Mg2+ [Homo sapiens, Mus musculus]
Localisation: cytosol [Homo sapiens, Mus musculus]
Variants: A100V/R104M/D133A (site-directed mutagenesis, mutations alter the residues to the multisubstrate nucleoside kinase, EC 2.7.1.145, mutant shows 30fold increased kcat for deoxycytidine compared to the wild-type enzyme) [Homo sapiens]; R104M/D133A (site-directed mutagenesis, mutations alter the residues to the multisubstrate nucleoside kinase, EC 2.7.1.145, the mutant gains the ability to phosphorylate deoxythymidine) [Homo sapiens]
Names used: dCK [Homo sapiens, Mus musculus]

Hubeek, I.; Peters, G.J.; Broekhuizen, A.J.F.; Talianidis, I.; Sigmond, J.; Gibson, B.E.S.; Creutzig, U.; Giaccone, G.; Kaspers, G.J.L. Immunocytochemical detection of deoxycytidine kinase in haematological malignancies and solid tumours (2005), J. Clin. Pathol., 58, 695-699.
Organisms: Homo sapiens
Natural substrates and products: ATP + 2'-deoxycytidine -> ADP + 2'-deoxycytidine 5'-phosphate; ATP + 2-chlorodeoxyadenosine -> ADP + 2-chlorodeoxyadenosine 5'-phosphate (i.e. cladribine); the enzyme is active and important in activation of several clinically important deoxynucleoside analogues used for the treatment of haematological and solid malignancies
Cofactors: ATP
Metals and ions: Mg2+
Source tissue: brain tumor cell (paediatric); CCRF-CEM cell; HL-60 cell; lung cancer cell (adult non-small cell lung cancer); enzyme level in case of acute myeloid leukemia and acute lymphoblastic leukemia in 97 patients, expression levels in different cancer cells, overview; retinoblastoma cell; U-937 cell
Names used: dCK

Mani, R.S.; Usova, E.V.; Eriksson, S.; Cass, C.E. Fluorescence studies of substrate binding to human recombinant deoxycytidine kinase (2004), Nucleosides Nucleotides Nucleic Acids, 23, 1343-1346.
Organisms: Homo sapiens
Natural substrates and products: ATP + 2'-deoxyadenosine -> ADP + 2'-deoxyadenosine 5'-phosphate; ATP + 2'-deoxycytidine -> ADP + 2'-deoxycytidine 5'-phosphate; ATP + 2'-deoxyguanosine -> ADP + 2'-deoxyguanosine 5'-phosphate; enzyme is active and medically important in anticancer and antiviral therapy due to high phosphorylation activity of prodrugs, overview; UTP + 2'-deoxyadenosine -> UDP + 2'-deoxyadenosine 5'-phosphate; UTP + 2'-deoxycytidine -> UDP + 2'-deoxycytidine 5'-phosphate (preferred donor and acceptor substrates); UTP + 2'-deoxyguanosine -> UDP + 2'-deoxyguanosine 5'-phosphate
Substrates and products: ATP + adenosine -> ADP + adenosine 5'-phosphate; ATP + arabinosyl cytosine -> ADP + arabinosyl cytosine 5'-phosphate (i.e. cytosar); ATP + cladribine -> ADP + cladribine 5'-phosphate; ATP + cytidine -> ADP + cytidine 5'-phosphate; ATP + fludarabine -> ADP + fludarabine 5'-phosphate; ATP + gemcitabine -> ADP + gemcitabine 5'-phosphate; ATP + L-2',3'-dideoxy-3'-thiacytidine -> ADP + L-2',3'-dideoxy-3'-thiacytidine 5'-phosphate; broad substrate specificity, overview, binding of acceptor subtrates is more tightly in presence of phosphate donor molecules; UTP + adenosine -> UDP + adenosine 5'-phosphate; UTP + arabinosyl cytosine -> UDP + arabinosyl cytosine 5'-phosphate (i.e. cytosar); UTP + cladribine -> UDP + cladribine 5'-phosphate; UTP + cytidine -> UDP + cytidine 5'-phosphate; UTP + fludarabine -> UDP + fludarabine 5'-phosphate; UTP + gemcitabine -> UDP + gemcitabine 5'-phosphate; UTP + L-2',3'-dideoxy-3'-thiacytidine -> UDP + L-2',3'-dideoxy-3'-thiacytidine 5'-phosphate
Cofactors: ATP; UTP (preferred phosphate donor)
Metals and ions: Mg2+
Inhibitors (-): dCTP (feedback inhibition)
Ki: steady-state fluorescent measurement, inhibitor binding constant, recombinant enzyme
KM: steady-state fluorescent measurements, substrate binding constants, recombinant enzyme
Names used: dCK